Ortholog: SAGA-associated factor 29
KEGG ortholog K11364
Symbol: SGF29

## Functional classification
* KEGG Orthology (KO) > Brite Hierarchies > Protein families: genetic information processing > Transcription machinery
* KEGG Orthology (KO) > Brite Hierarchies > Protein families: genetic information processing > Chromosome and associated proteins
* Transcription machinery > Eukaryotic type > RNA polymerase II system > Coactivators > SAGA/TFTC/STAGA complex
* Chromosome and associated proteins > Eukaryotic type > Histone modification proteins > HAT complexes > SAGA complex
* Chromosome and associated proteins > Eukaryotic type > Histone modification proteins > HAT complexes > SLIK complex
* Chromosome and associated proteins > Eukaryotic type > Histone modification proteins > HAT complexes > ADA-HAT complex
* Chromosome and associated proteins > Eukaryotic type > Histone modification proteins > HAT complexes > ATAC complex

## Genes in model organisms
* Homo sapiens (human): SGF29
* Mus musculus (house mouse): Sgf29
* Drosophila melanogaster (fruit fly): Sgf29
* Caenorhabditis elegans (nematode): Y17G9B.8
* Saccharomyces cerevisiae (budding yeast): SGF29
* Arabidopsis thaliana (thale cress): SGF29a, SGF29b
* Rattus norvegicus (rat): Sgf29
* Danio rerio (zebrafish): sgf29
* Schizosaccharomyces pombe (fission yeast): sgf29
* Oryza sativa japonica (Japanese rice): 4352010

## References
* Kurabe N et al. Deregulated expression of a novel component of TFTC/STAGA histone acetyltransferase complexes, rat SGF29, in hepatocellular carcinoma: possible implication for the oncogenic potential of c-Myc. Oncogene 26:5626-34 (2007) doi:10.1038/sj.onc.1210349
